Pus7l: innate immunity interactions
Curated in InnateDB. Organism: Mus musculus.

- Tal1 interacts with Pus7l (physical association; Pus7l dna). chromatin immunoprecipitation assay, hematopoietic progenitor cell, hematopoietic cell line, PMID 19346495